Pathway figure: Overview of the mevalonate pathway
Paper: The mevalonate pathway in C. Elegans. Manish Rauthan, et al. Lipids Health Dis. 2011;10:243-243. PMC3274489, F1
Text mining of the figure suggests these Homo sapiens genes: C2, MT-TA, C6, C5

Caption: Overview of the mevalonate pathway. Circles represent the enzymes listed in Table 1. Red: RNAi causes embryonic lethality; Orange: RNAi causes severe phenotypes; Green: RNAi causes mild phenotypes; and Black: RNAi causes no phenotype. Biosynthetic products written in green are also exogenously supplied by the E. coli diet.
